Pathway: CTP biosynthesis via salvage pathway
Organism: Shewanella denitrificans (strain OS217 / ATCC BAA-1090 / DSM 15013)

Class: Pyrimidine metabolism

Sub-pathway: CTP from cytidine
Step 1 of 3: Uridine kinase, gene udk (Sden_2054), UniProt Q12MJ0, EC 2.7.1.48
  uridine + ATP = UMP + ADP + H(+) [RHEA:16825]
  cytidine + ATP = CMP + ADP + H(+) [RHEA:24674]
  Location: Cytoplasm
  Evidence for the pathway: by sequence model
